A KEGG ortholog group

Functional classification
KEGG Orthology (KO) > Brite Hierarchies > Protein families: metabolism > Polyketide biosynthesis proteins
Polyketide biosynthesis proteins > Polyketide synthase (PKS) > Iterative type I PKS > Fungal nonreducing PKS (NR-PKS)

The ortholog described above: naphtho-gamma-pyrone polyketide synthase
KEGG ortholog K15321
Symbol: WA

References
Tsai HF et al. The developmentally regulated alb1 gene of Aspergillus fumigatus: its role in modulation of conidial morphology and virulence. J Bacteriol 180:3031-8 (1998) PMID:9620950
Fujii I et al. Identification of Claisen cyclase domain in fungal polyketide synthase WA, a naphthopyrone synthase of Aspergillus nidulans. Chem Biol 8:189-97 (2001) doi:10.1016/S1074-5521(00)90068-1
Watanabe A et al. Aspergillus fumigatus alb1 encodes naphthopyrone synthase when expressed in Aspergillus oryzae. FEMS Microbiol Lett 192:39-44 (2000) doi:10.1111/j.1574-6968.2000.tb09356.x
Chiang YM et al. Unraveling polyketide synthesis in members of the genus Aspergillus. Appl Microbiol Biotechnol 86:1719-36 (2010) doi:10.1007/s00253-010-2525-3
